# fatty acid β-oxidation III (unsaturated, odd number) (PWY-5137)

Organism: Pseudomonas aeruginosa PAO1
Source: PAMDB

## Proteins
Fatty acid oxidation complex subunit alpha (fadB, PA3014)